Target: PIR
Organism: Homo sapiens
Identifier: O00625
Protein name: Pirin

Regulation collected from pathway and interaction resources:
- Signalling regulators without a cited paper, each activates PIR: PRKCI, STK17A [Wang]; PSMA7 [Cui2007, Wang]
- FOXP3 (Forkhead box protein P3) regulates transcription of PIR [HTRIdb; PMID 20554955]
- Binding partners, no direction known: ABI2 [Cui2007, Wang]; CTNNBL1 [Cui2007, Wang]; NFIX [HPRD, SPIKE; PMID 9079676]; RAC1 [Cui2007, Wang]; SMAD9 [HPRD, SPIKE; PMID 15231748, 16189514]

Intercellular roles and location: intracellular